iECB_1328: Anaplerotic Reactions
Organism: Escherichia coli B str. REL606
8 reactions and 10 genes.

1. Isocitrate lyase, EC 4.1.3.1
   Isocitrate → Glyoxylate + Succinate  (cytosol)
   Genes: aceA [ECB_03887]

2. Malate synthase, EC 2.3.3.9
   Acetyl-CoA + Glyoxylate + H2O → CoA + H+ + L-Malate  (cytosol)
   Genes: aceB [ECB_03886] or glcB [ECB_02844]

3. Malic enzyme (NAD), EC 1.1.1.38, 1.1.1.39
   L-Malate + NAD+ → CO2 + NADH + Pyruvate  (cytosol)
   Genes: sfcA [ECB_01437]

4. Malic enzyme (NADP), EC 1.1.1.40
   L-Malate + NADP+ → CO2 + NADPH + Pyruvate  (cytosol)
   Genes: maeB [ECB_02354]

5. Inorganic diphosphatase, EC 3.6.1.1
   H2O + Diphosphate → H+ + 2 Phosphate  (cytosol)
   Genes: surE [ECB_02594] or ppa [ECB_04095] or ppx [ECB_02394]

6. Inorganic triphosphatase, EC 3.6.1.25
   H2O + Inorganic triphosphate → H+ + Phosphate + Diphosphate  (cytosol)
   Genes: ppx [ECB_02394] or surE [ECB_02594]

7. Phosphoenolpyruvate carboxylase, EC 4.1.1.31
   CO2 + H2O + Phosphoenolpyruvate → H+ + Oxaloacetate + Phosphate  (cytosol)
   Genes: ppc [ECB_03841]

8. Phosphoenolpyruvate carboxykinase, EC 4.1.1.49
   ATP + Oxaloacetate → ADP + CO2 + Phosphoenolpyruvate  (cytosol)
   Genes: pckA [ECB_03255]

Genes: aceA, aceB, glcB, sfcA, maeB, surE, ppa, ppx, ppc, pckA